Automatic matches of the figure's words to Homo sapiens gene names (unchecked): IRF6, IL6, TLR4, IL6R, NFKB1, NFKB2, REL, RELA, RELB, DEFB1, BID

Caption: The inflammatory response through the HIF-1α signaling pathway. The inflammatory cytokine IL-6 and other inflammatory signals bind with the receptors expressed on the immune cells (monocytes, etc.) to activate the downstream signals. In our study, the proteins HIF-1α and STAT3 were activated to induce inflammatory response in the early phase of sepsis. While, in the late phase of sepsis, the immune checkpoint protein PD-L1 expressed on the monocyte membrane was upregulated to generate immunosuppression.
Paper: Monocytes Undergo Functional Reprogramming to Generate Immunosuppression through HIF-1α Signaling Pathway in the Late Phase of Sepsis. Li-Li Li, et al. Mediators Inflamm. 2020;2020:4235909. PMC7029303, F7
Pathway figure: Inflammatory response through the HIF-1A signaling pathway
